Organism: Lactobacillaceae
Source: RegPrecise 3
Regulator type: Transcription factor
Regulation mode: repressor
Genomes: Leuconostoc mesenteroides subsp. mesenteroides ATCC 8293 (4 genes); Oenococcus oeni PSU-1 (3 genes); Lactobacillus plantarum WCFS1 (7 genes); Lactobacillus fermentum IFO 3956 (3 genes); Lactobacillus brevis ATCC 367 (3 genes); Lactobacillus reuteri JCM 1112 (4 genes)
Most common sites: TTGAGTAAACGTTTACGCAA, TACAGTAAACGTTTACTTAG, CTAAGTAAACGTTTACTGTA, TTAAGTAAACGTTTACAAAA, TTTTGTAAACGTTTACTTAA, TAATGTAATCGTTTACATAA

Regulated gene orthologs, most conserved first:
- nplT (Neopullulanase (EC 3.2.1.135)): 6 of 6 genomes (LEUM_0828, OEOE_0040, lp_2757, LAF_0739, LVIS_2180, LAR_1507)
- malT2 (Predicted maltose/maltodextrin permease): 6 of 6 genomes (LEUM_0827, OEOE_0041, lp_3533, LAF_0738, LVIS_2179, LAR_1508)
- malR3 (Predicted maltodextrin utilization transcriptional regulator MalR3, LacI family): 5 of 6 genomes (LEUM_0896, OEOE_0042, lp_3531, LAF_0740, LVIS_2178)
- agl (Alpha-glucosidase (EC 3.2.1.20)): 1 of 6 genomes (lp_3534)

Regulog: MalR3 - Lactobacillaceae
Biological process: Maltose utilization; Maltodextrin utilization
Effector: Maltose
Regulator family: LacI
